Drug: Arformoterol (INN)
KEGG drug D07463

## Properties
- Formula: C19H24N2O4
- Exact mass: 344.1736
- Mol weight: 344.40

## Efficacy
- Antiasthmatic, Bronchodilator, beta2-Adrenergic receptor agonist

## Targets
- ADRB2

## Pathways of the targets
- Calcium signaling pathway (hsa04020)
- cAMP signaling pathway (hsa04024)
- Neuroactive ligand-receptor interaction (hsa04080)

## Class
- Cardiovascular agent
- DG01456  Adrenergic receptor agonist
- DG01455  beta-Adrenergic receptor agonist
- DG01452  beta2-Adrenergic receptor agonist

## Classification
- Drug groups > Cardiovascular agent > DG01456  Adrenergic receptor agonist > DG01455  beta-Adrenergic receptor agonist > DG01452  beta2-Adrenergic receptor agonist > DG01233  Arformoterol
- Target-based classification of drugs > G Protein-coupled receptors > Rhodopsin family > Adrenaline > ADRB2

## Comment
- Phenethylamine derivative
- Long-acting beta-adrenoceptor agonist (LABA)
- Chemical structure group: DG01233
- Product (DG01233): D02981<US>

## Cross-references
- CAS: 67346-49-0
- PubChem: 51091794
- PDB-CCD: H98[PDBj]
- LigandBox: D07463
